Glyoxylate and dicarboxylate metabolism in Saccharomyces cerevisiae S288C
Subsystem of Smallbone2013 - Yeast metabolic model with modular rate law (BioModels BIOMD0000000472), a genome-scale metabolic model of Saccharomyces cerevisiae S288C. It holds 4 reactions.
The model assigns no subsystems; reactions are grouped by the KEGG pathway of their KEGG reaction, so a group may be only a fragment of its pathway.

1. citrate to cis-aconitate(3-)
   citrate ⇌ cis-aconitate  (cell)

2. cis-aconitate(3-) to isocitrate
   cis-aconitate ⇌ isocitrate  (cell)

3. glycine hydroxymethyltransferase
   L-serine + THF ⇌ 5,10-methylenetetrahydrofolate + L-glycine  (cell)

4. malate dehydrogenase
   (S)-malate + NAD ⇌ NADH + oxaloacetate  (cell)